Type: chemical
Organism: Homo sapiens

Targets:
[this chemical] down-regulates HTR2C by chemical inhibition. Other

Regulator: agomelatine
Identifier: CHEBI:134990